MNXR115538: mitochondrial processing peptidase

Reaction: an MPP-processed mitochondrial protein (MNXM1096811) + C-terminal proteinogenic amino-acid residue (MNXM729060) = a mitochondrial preprotein including a mitochondrial targeting sequence (MNXM19395) + H2O (WATER)
Not balanced or not checked.
Compounds:
- an MPP-processed mitochondrial protein (MNXM1096811; metacycM:MPP-processed-mitochonrial-proteins)
- C-terminal proteinogenic amino-acid residue (MNXM729060; chebi:90782), C2H2NO2*2, charge -1, SMILES [*]N[C@@H]([*])C(=O)[O-]
- a mitochondrial preprotein including a mitochondrial targeting sequence (MNXM19395; metacycM:Mitochondrial-Preproteins)
- H2O (WATER; mnx:WATER), H2O, charge 0, SMILES [H]O[H]
EC numbers: 3.4.24.64 (mitochondrial processing peptidase)

The same reaction in each source database:
- MetaCyc 3.4.24.64-RXN: a mitochondrial preprotein including a mitochondrial targeting sequence + H2O => an MPP-processed mitochondrial protein + a peptide
